MNXR175019: xenobiotic-transporting ATPase

Reaction: H(+) (MNXM1) [side 1] + ADP (MNXM40333) [side 1] + Jadomycin A (MNXM739953) [side 2] + phosphate (MNXM9) [side 1] = ATP (MNXM3) [side 1] + Jadomycin A (MNXM739953) [side 1] + H2O (WATER) [side 1]
Mass and charge balanced. Transport between compartments.
EC numbers: 3.6.3.44 (Transferred entry: 7.6.2.2)

The same reaction in each source database:
- ModelSEED rxn18716 (xenobiotic-transporting ATPase; 3.6.3.44-RXN.ce.metaexp.CPD-12938_CPD-12938; ATP phosphohydrolase (steroid-exporting); ATP phosphohydrolase (xenobiotic-exporting); MDR protein; P-glycoprotein; PDR protein; multidrug-resistance protein; pleiotropic-drug-resistance protein; steroid-transporting ATPase): H2O [inside] + ATP [inside] + Jadomycin A [inside] = ADP [inside] + Phosphate [inside] + H+ [inside] + Jadomycin A [outside]
